Organism: Rickettsia felis (strain ATCC VR-1525 / URRWXCal2) (Rickettsia azadi)

Sub-pathway: phosphatidylethanolamine from CDP-diacylglycerol
Step 2 of 2: Phosphatidylserine decarboxylase proenzyme, gene psd (RF_1046), UniProt Q4UKN0, EC 4.1.1.65
  a 1,2-diacyl-sn-glycero-3-phospho-L-serine + H(+) = a 1,2-diacyl-sn-glycero-3-phosphoethanolamine + CO2 [RHEA:20828]
  Cofactors: pyruvate
  Location: Cell membrane; Peripheral membrane protein
  Evidence for the pathway: by sequence model

Pathway: phosphatidylethanolamine biosynthesis (phospholipid metabolism) in Rickettsia felis (strain ATCC VR-1525 / URRWXCal2) (Rickettsia azadi).
